Effect of sphingosine-1-phosphate on colonic smooth muscle contractility: Modulation by TNBS-induced colitis
The effect of sphingosine-1-phosphate on colonic smooth muscle contractility: Modulation by TNBS-induced colitis. Aishah Al-Jarallah, et al. PLoS One. 2017;12(5):e0170792. PMC5426588, F6

In control colon S1P activates S1PR1 and S1PR2 and induce contractions that are dependent on calcium influx via L-type calcium channels, calcium release from the sarcoplasmic reticulum and calcium sensitization pathways including PKC and Rho kinase (A). In colitic colon however S1P induces larger contractions via S1PR2 that are independent of calcium influx through L-type calcium channels yet it involves intracellular calcium release and calcium sensitization pathways (B). The contribution of these pathways however appears to be different in control and inflamed colon segments. Whereas the blockade of a single pathway completely abolishes the response to S1P in control segments, S1P induced contractions appear to be salvaged by other pathways in inflamed colon segments. Eradication of S1P induced contraction in inflamed colon require simultaneous blockade of intracellular calcium release (SERCA) and calcium sensitization pathways (PKC and Rho kinase).
